MNXR131935: angiotensin-converting enzyme 2

Reaction: angiotensin I (MNXM10710) + H2O (WATER) = Angiotensin-(1-9) (MNXM1105042) + L-leucine (MNXM1106761)
Not balanced or not checked.
EC numbers: 3.4.17.23 (angiotensin-converting enzyme 2)

The same reaction in each source database:
- SABIO-RK 13312: H2O + Angiotensin I = L-Leucine + Angiotensin-(1-9)
